Pathway figure: Glyphosate-Based Herbicide in Soil Differentially Affects Hormonal Homeostasis and Performance of Non-target Crop Plants
Paper: A Glyphosate-Based Herbicide in Soil Differentially Affects Hormonal Homeostasis and Performance of Non-target Crop Plants. Benjamin Fuchs, et al. Front Plant Sci. 2021;12:787958. PMC8829137, F1

Caption: Phytohormone pools affected by GBH, phosphate fertilizer and their combination in three crop species. Phytohormones, their precursors and metabolites; compounds that were analyzed in this study are indicated with abbreviations after the compound name. Additional compounds (without abbreviations) were added to show common pathway intermediates and to show biosynthetic origins of phytohormones. Chorismate derives from the shikimate pathway which includes the target site of glyphosate. By blocking the EPSPS enzyme, an essential biosynthetic step is corrupted, which is often shown to cause decreased biosynthesis of metabolites synthesized downstream of the shikimate pathway. Centrally placed hexahedron highlights the possible interactions between hormones also known as hormone crosstalk. Symbols (arrows and stops) besides and below metabolites (left side = oat, right = potato, and below = strawberry) indicate the effect of treatment (blue = phosphate, yellow = GBH, blue + yellow = phosphate + GBH) on each plant species corresponding to significances shown in (N = 40).
